# dTDP-D-angolosamine biosynthesis
KEGG module M00803
Class: Pathway modules > Biosynthesis of terpenoids and polyketides > Polyketide sugar unit biosynthesis

Reaction steps:
Step 1: dTDP-4-oxo-6-deoxy-D-glucose => dTDP-3,4-dioxo-2,6-dideoxy-D-glucose. dTDP-4-oxo-6-deoxy-D-glucose <=> dTDP-3,4-dioxo-2,6-dideoxy-D-glucose + H2O (R05518, EC 4.2.1.159); catalysed by dTDP-4-dehydro-6-deoxy-alpha-D-glucopyranose 2,3-dehydratase (evaA, eryBVI, K16435).
Step 2: dTDP-3,4-dioxo-2,6-dideoxy-D-glucose => dTDP-3-oxo-2,6-dideoxy-D-glucose. dTDP-3,4-dioxo-2,6-dideoxy-D-glucose <=> dTDP-3-oxo-2,6-dideoxy-D-glucose (R08927); catalysed by dTDP-4-keto-6-deoxyhexose reductase (ang14, K19859).
Step 3: dTDP-3-oxo-2,6-dideoxy-D-glucose => dTDP-2,6-dideoxy-D-kanosamine. dTDP-3-oxo-2,6-dideoxy-D-glucose <=> dTDP-2,6-dideoxy-D-kanosamine (R08928); catalysed by dTDP-3-amino-2,3,6-trideoxy-4-keto-D-glucose/dTDP-3-amino-3,4,6-trideoxy-alpha-D-glucose/dTDP-2,6-dideoxy-D-kanosamine transaminase (evaB, megDII, K16436).
Step 4: dTDP-2,6-dideoxy-D-kanosamine => dTDP-D-angolosamine. dTDP-2,6-dideoxy-D-kanosamine <=> dTDP-D-angolosamine (R08929); catalysed by N,N-dimethyltransferase (angMI, K13332).

Required orthologs, block by block:
Step 1: dTDP-4-dehydro-6-deoxy-alpha-D-glucopyranose 2,3-dehydratase (evaA, eryBVI, K16435)
Step 2: dTDP-4-keto-6-deoxyhexose reductase (ang14, K19859)
Step 3: dTDP-3-amino-2,3,6-trideoxy-4-keto-D-glucose/dTDP-3-amino-3,4,6-trideoxy-alpha-D-glucose/dTDP-2,6-dideoxy-D-kanosamine transaminase (evaB, megDII, K16436)
Step 4: N,N-dimethyltransferase (angMI, K13332)

Logical definition:
K16435 K19859 K16436 K13332

Pathways:
Polyketide sugar unit biosynthesis (map00523)
Metabolic pathways (map01100)
Biosynthesis of secondary metabolites (map01110)
Biosynthesis of nucleotide sugars (map01250)

Reaction modules:
RM035  Transamination and N,N-dimethylation in polyketide biosynthesis

References:
Schell U et al. Engineered biosynthesis of hybrid macrolide polyketides containing D-angolosamine and D-mycaminose moieties. Org Biomol Chem 6:3315-27 (2008) doi:10.1039/b807914e
